Causal activity model. Organism: Mus musculus.

1. activity of Coxfa4l2 [mutant phenotype: PMID 22100406]
   is causally upstream of or within step 2 (response to oxygen levels) [mutant phenotype: PMID 22100406]

2. response to oxygen levels
   happens during: response to hypoxia [PMID 22100406]
   occurs in: mitochondrion [PMID 22100406]

3. activity of Coxfa4l2 [mutant phenotype: PMID 22100406]
   is causally upstream of or within step 4 (regulation of oxidoreductase activity) [mutant phenotype: PMID 22100406]

4. regulation of oxidoreductase activity
   occurs in: mitochondrion [PMID 22100406]

5. activity of Coxfa4l2 [mutant phenotype: PMID 22100406]
   is causally upstream of or within step 6 (reactive oxygen species biosynthetic process) [mutant phenotype: PMID 22100406]

6. reactive oxygen species biosynthetic process
   happens during: response to oxygen levels [PMID 22100406]

Gene products: Coxfa4l2

Model: Ndufa4l2 mouse PMID:22100406